# MLCK group

Organism: Dictyostelium discoideum
Source: Phospho.ELM

Substrates and sites (1):
- P25323: T289 MKEYIVERQKTQTKLVN; PMID 14570871
